Cu:pyrimidine-2-thiocarboxylate, 6-carboxylate (cpd25097) in ModelSEED biochemistry

formula C7H4ClCuNO3S, charge 0, mass 283.0; SMILES O=C1[O][Cu]2([Cl])[S]C(=O)C3C=CC=C1[N]32; InChIKey LQCMMUGYITYBDE-UHFFFAOYSA-L

MetaCyc CPD-8212

Formed in:
- H2O + trichloromethylthioester of Cu:pyrimidine-2,6-bis(thiocarboxylate) <=> 2 H+ + Cl- + trichloromethanethiol + Cu:pyrimidine-2-thiocarboxylate, 6-carboxylate (rxn24893)
- H2O + Tetrachloromethane + Cu:PDTC <=> 2 H+ + Cl- + trichloromethanethiol + Cu:pyrimidine-2-thiocarboxylate, 6-carboxylate (rxn24900)